Organism: Homo sapiens

Complexes listed under this subunit:
- [this subunit] x3, MMP1 x3 [PDB; PDB:2j0t]
- [this subunit] x2, MMP3 x2 [PDB; PDB:6n9d, PDB:7s7l, PDB:6mav, PDB:1oo9, PDB:1uea, PDB:7s7m]

Subunit: TIMP1